Causal activity model. Organism: Mus musculus.

1. activity of Stat5a [direct assay, mutant phenotype: PMID 25117410]
   is causally upstream of or within step 2 (gene expression) [direct assay, mutant phenotype: PMID 25117410]

2. gene expression
   input: Abcg2 [PMID 25117410]
   part of: lactation [PMID 25117410]

3. promoter-specific chromatin binding, enabled by Stat5a [direct assay: PMID 25117410]
   input: Abcg2 [PMID 25117410]

4. activity of Abcg2 [direct assay: PMID 25117410]
   is causally upstream of or within cellular response to prolactin [direct assay: PMID 25117410]

5. activity of Prl [direct assay: PMID 25117410]
   is causally upstream of or within gene expression [direct assay: PMID 25117410]
Other statements:
- Abcg2
- Stat5a
- promoter-specific chromatin binding

Gene products: Abcg2, Prl, Stat5a

Model: Abcg2, Stat5, Prl mouse PMID:25117410